MNXR186086: reaction in the MetaNetX namespace

Reaction: Reduced flavin (MNXM728242) + 5alpha-campestan-3-one (MNXM735167) + O2 (MNXM735438) = Flavin (MNXM729101) + (22S,24R)-22-hydroxy-5alpha-ergostan-3-one (MNXM730419) + H2O (WATER)
Not balanced or not checked.
Compounds:
- Reduced flavin (MNXM728242; seedM:cpd21035), C12H11N4O2*, charge 0, SMILES [*]N1C2=CC(C)=C(C)C=C2NC2C(=O)NC(=O)N=C21
- 5alpha-campestan-3-one (MNXM735167; chebi:18533), C28H48O, charge 0, SMILES CC(C)[C@H](C)CC[C@@H](C)[C@H]1CC[C@H]2[C@@H]3CC[C@H]4CC(=O)CC[C@]4(C)[C@H]3CC[C@]12C
- O2 (MNXM735438; chebi:15379), O2, charge 0, SMILES O=O
- Flavin (MNXM729101; seedM:cpd11630), C12H9N4O2*, charge 0, SMILES [*]N1C2=CC(C)=C(C)C=C2N=C2C(=O)NC(=O)N=C21
- (22S,24R)-22-hydroxy-5alpha-ergostan-3-one (MNXM730419; chebi:59411), C28H48O2, charge 0, SMILES CC(C)[C@H](C)C[C@H](O)[C@@H](C)[C@H]1CC[C@H]2[C@@H]3CC[C@H]4CC(=O)CC[C@]4(C)[C@H]3CC[C@]12C
- H2O (WATER; mnx:WATER), H2O, charge 0, SMILES [H]O[H]

The same reaction in each source database:
- ModelSEED rxn45073: O2 + 5alpha-Campestan-3-one + Reduced flavin = H2O + H+ + Flavin + 22alpha-Hydroxy-5alpha-campestan-3-one
